Protein: Mylk2 (myosin light chain kinase 2)
Species: Rattus norvegicus
Database: PhosphoSitePlus regulatory sites
Protein type: EC 2.7.11.18; KINASE; Kinase, protein; Motility/polarity/chemotaxis; Protein kinase, CAMK; Protein kinase, Ser/Thr (non-receptor)
UniProt: P20689

Modified sites with a known effect (1):
- S168 phosphorylation: PAFLHSPsCPAIISC | function: molecular association, regulation | protein binding: 14-3-3 beta (induced) | PMID 11795875
